3-methylquercetin
Mus musculus, Comparative Toxicogenomics Database, MeSH C047368

3-methylquercetin results in increased activity of protein:
- Casp3 (PMID 12826665)
- Nfe2l2 (PMID 24211276)
- Nr1i2 (PMID 26238175)

3-methylquercetin results in increased expression of protein:
- Tyr, Tyrp1 (PMID 24853321)
- Hmox1 (PMID 24337631)

3-methylquercetin results in increased expression of mRNA:
- Hmox1 (PMID 24337631)
- Pon2 (PMID 19865538)

3-methylquercetin results in decreased phosphorylation of protein:
- Akt1 (PMID 12826665)

3-methylquercetin results in decreased expression of mRNA:
- Mapk14 (PMID 36819991)

Interactions in context:
- 3-methylquercetin inhibits the reaction [Carbon Tetrachloride results in increased expression of ACTA2 protein] (PMID 27151496)
- 3-methylquercetin inhibits the reaction [TGFB1 protein results in increased expression of ACTA2 mRNA] (PMID 27151496)
- 3-methylquercetin inhibits the reaction [TGFB1 protein results in increased expression of ACTA2 protein] (PMID 27151496)
- [3-methylquercetin co-treated with Lipopolysaccharides] affects the expression of CCL3 mRNA (PMID 20579867)
- 3-methylquercetin inhibits the reaction [TGFB1 protein results in increased expression of COL1A1 mRNA] (PMID 27151496)
- [3-methylquercetin results in increased activity of NFE2L2 protein] which results in increased expression of GCLC protein (PMID 24211276)
- 3-methylquercetin inhibits the reaction [Carbon Tetrachloride results in increased expression of GPT protein] (PMID 27151496)
- 3-methylquercetin inhibits the reaction [lipopolysaccharide, E coli O55-B5 results in decreased expression of HMOX1 mRNA] (PMID 24337631)
- [3-methylquercetin results in increased activity of NFE2L2 protein] which results in increased expression of HMOX1 protein (PMID 24211276)
- [3-methylquercetin co-treated with Lipopolysaccharides] affects the expression of IL1B mRNA (PMID 20579867)
- 3-methylquercetin inhibits the reaction [Lipopolysaccharides results in increased expression of and results in increased secretion of IL1B protein] (PMID 23774260)
- 3-methylquercetin inhibits the reaction [Lipopolysaccharides results in increased expression of IL1B mRNA] (PMID 23774260)
- [3-methylquercetin co-treated with Lipopolysaccharides] affects the expression of IL6 mRNA (PMID 20579867)
- 3-methylquercetin inhibits the reaction [Lipopolysaccharides results in increased expression of and results in increased secretion of IL6 protein] (PMID 23774260)
- 3-methylquercetin inhibits the reaction [Lipopolysaccharides results in increased expression of IL6 mRNA] (PMID 23774260)
- 3-methylquercetin inhibits the reaction [Lipopolysaccharides results in increased expression of MIR155 mRNA] (PMID 20579867)
- NFE2L2 protein affects the reaction [3-methylquercetin results in decreased susceptibility to tert-Butylhydroperoxide] (PMID 24211276)
- NFE2L2 protein affects the susceptibility to 3-methylquercetin (PMID 24211276)
- 3-methylquercetin inhibits the reaction [Lipopolysaccharides results in increased phosphorylation of and results in increased degradation of NFKBIA protein] (PMID 23774260)
- [3-methylquercetin co-treated with Lipopolysaccharides] affects the expression of NOS2 mRNA (PMID 20579867)
- 3-methylquercetin inhibits the reaction [Lipopolysaccharides results in increased expression of and results in increased activity of NOS2 protein] (PMID 23774260)
- 3-methylquercetin inhibits the reaction [[Lipopolysaccharides results in increased expression of and results in increased activity of NOS2 protein] which results in increased chemical synthesis of Nitric Oxide] (PMID 23774260)
- 3-methylquercetin inhibits the reaction [Lipopolysaccharides results in increased expression of NOS2 mRNA] (PMID 16213685, 18178435, 18274639)
- 3-methylquercetin inhibits the reaction [Lipopolysaccharides results in increased expression of NOS2 protein] (PMID 16213685, 18178435, 18274639)
- 3-methylquercetin inhibits the reaction [Lipopolysaccharides results in increased expression of PTGES mRNA] (PMID 21341175)
- 3-methylquercetin inhibits the reaction [lipopolysaccharide, E coli O55-B5 results in increased expression of PTGS2 mRNA] (PMID 24337631)
- 3-methylquercetin inhibits the reaction [lipopolysaccharide, E coli O55-B5 results in increased expression of PTGS2 protein] (PMID 24337631)
- 3-methylquercetin inhibits the reaction [Lipopolysaccharides results in increased expression of PTGS2 mRNA] (PMID 21341175)
- 3-methylquercetin inhibits the reaction [Lipopolysaccharides results in increased expression of PTGS2 protein] (PMID 21341175)
- 3-methylquercetin inhibits the reaction [Tetradecanoylphorbol Acetate results in increased expression of PTGS2 protein] (PMID 24337631)
- Acetylcysteine promotes the reaction [3-methylquercetin inhibits the reaction [lipopolysaccharide, E coli O55-B5 results in increased expression of PTGS2 protein]] (PMID 24337631)
- tin protoporphyrin IX inhibits the reaction [3-methylquercetin inhibits the reaction [lipopolysaccharide, E coli O55-B5 results in increased expression of PTGS2 protein]] (PMID 24337631)
- 3-methylquercetin inhibits the reaction [Lipopolysaccharides affects the localization of and results in increased activity of RELA protein] (PMID 18274639)
- 3-methylquercetin inhibits the reaction [Lipopolysaccharides affects the localization of RELA protein] (PMID 20579867, 23774260)
- 3-methylquercetin inhibits the reaction [Carbon Tetrachloride results in increased expression of SERPINE1 protein] (PMID 27151496)
- 3-methylquercetin inhibits the reaction [TGFB1 protein results in increased expression of SERPINE1 mRNA] (PMID 27151496)
- 3-methylquercetin inhibits the reaction [TGFB1 protein results in increased expression of SERPINE1 protein] (PMID 27151496)
- 3-methylquercetin inhibits the reaction [Lipopolysaccharides results in increased expression of and results in increased secretion of TNF protein] (PMID 23774260)
- 3-methylquercetin inhibits the reaction [Lipopolysaccharides results in increased expression of TNF mRNA] (PMID 20579867, 23774260)
- 3-methylquercetin inhibits the reaction [Lipopolysaccharides results in increased secretion of TNF protein] (PMID 20579867)

Effects on cell and tissue processes:
- 3-methylquercetin inhibits the reaction [Carbon Tetrachloride results in increased collagen biosynthetic process], in Liver (PMID 27151496)
- 3-methylquercetin inhibits the reaction [Carbon Tetrachloride results in decreased glutathione biosynthetic process], in Liver (PMID 27151496)
- 3-methylquercetin inhibits the reaction [Lipopolysaccharides results in increased I-kappaB phosphorylation], in Macrophages, Cells, Cultured (PMID 23774260)
- 3-methylquercetin inhibits the reaction [Carbon Tetrachloride results in increased lipid catabolic process], in Liver (PMID 27151496)
- 3-methylquercetin results in increased melanin biosynthetic process, in Skin, Cell Line, Tumor (PMID 24853321)
- 3-methylquercetin inhibits the reaction [Lipopolysaccharides affects positive regulation of acute inflammatory response], in Macrophages, Cell Line, Tumor (PMID 23774260)
- 3-methylquercetin inhibits the reaction [lipopolysaccharide, E coli O55-B5 results in increased positive regulation of cell death], in RAW 264.7 Cells (PMID 24337631)
- 3-methylquercetin inhibits the reaction [Lipopolysaccharides affects positive regulation of I-kappaB kinase/NF-kappaB signaling], in Macrophages, Cell Line, Tumor (PMID 23774260)
- 3-methylquercetin inhibits the reaction [Lipopolysaccharides affects positive regulation of JUN kinase activity], in Macrophages, Cell Line, Tumor (PMID 23774260)
- 3-methylquercetin inhibits the reaction [Lipopolysaccharides affects positive regulation of NF-kappaB transcription factor activity], in Macrophages, Cell Line, Tumor (PMID 23774260)
- 3-methylquercetin inhibits the reaction [Lipopolysaccharides affects positive regulation of NIK/NF-kappaB signaling], in Macrophages, Cell Line, Tumor (PMID 23774260)
- 3-methylquercetin inhibits the reaction [Lipopolysaccharides affects positive regulation of nitric oxide biosynthetic process], in Macrophages, Cell Line, Tumor (PMID 23774260)
- 3-methylquercetin inhibits the reaction [Lipopolysaccharides affects positive regulation of nitric-oxide synthase activity], in Macrophages, Cell Line, Tumor (PMID 23774260)
- 3-methylquercetin inhibits the reaction [lipopolysaccharide, E coli O55-B5 results in increased positive regulation of prostaglandin secretion], in RAW 264.7 Cells (PMID 24337631)
- 3-methylquercetin inhibits the reaction [[lipopolysaccharide, E coli O55-B5 results in increased positive regulation of prostaglandin secretion] which results in increased secretion of Dinoprostone], in RAW 264.7 Cells (PMID 24337631)
- 3-methylquercetin results in increased positive regulation of protein import into nucleus, in RAW 264.7 Cells (PMID 24337631)
- [3-methylquercetin results in increased positive regulation of protein import into nucleus] which affects the localization of NFE2L2 protein, in RAW 264.7 Cells (PMID 24337631)
- 3-methylquercetin inhibits the reaction [Lipopolysaccharides affects positive regulation of protein kinase B signaling], in Macrophages, Cell Line, Tumor (PMID 23774260)
- 3-methylquercetin inhibits the reaction [lipopolysaccharide, E coli O55-B5 results in increased positive regulation of reactive oxygen species biosynthetic process], in RAW 264.7 Cells (PMID 24337631)
- 3-methylquercetin inhibits the reaction [Lipopolysaccharides results in increased prostaglandin biosynthetic process], in Macrophages, Cell Line (PMID 21341175)
- 3-methylquercetin inhibits the reaction [Glucose results in increased reactive oxygen species biosynthetic process], in Embryo, Mammalian, Neural Stem Cells, Cells, Cultured (PMID 26887929)
